# mmu-miR-1932

Organism: Mus musculus
Source: miRTarBase
Content: experimentally tested microRNA to target interactions; genes are those of the organism named

Weak evidence from HITS-CLIP, PMID 23142080 (2):
- Cep97 (centrosomal protein 97)
- Pmepa1 (prostate transmembrane protein, androgen induced 1)
